# pleiotropic regulator 1
KEGG ortholog K12862
Symbol: PLRG1, PRL1, PRP46

[Pathways]
* Spliceosome (map03040)

[Functional classification]
* KEGG Orthology (KO) > Brite Hierarchies > Protein families: genetic information processing > Spliceosome
* KEGG Orthology (KO) > Brite Hierarchies > Protein families: genetic information processing > DNA repair and recombination proteins
* Spliceosome > Complex B > Other components > Prp19 complex
* Spliceosome > Complex C > Other components > Prp19-CDC5 complex
* DNA repair and recombination proteins > Eukaryotic type > Other factors with a suspected DNA repair function > PSO4 complex

[Genes in model organisms]
* Homo sapiens (human): PLRG1
* Mus musculus (house mouse): Plrg1
* Drosophila melanogaster (fruit fly): Tango4
* Caenorhabditis elegans (nematode): plrg-1
* Saccharomyces cerevisiae (budding yeast): PRP46
* Arabidopsis thaliana (thale cress): AT3G16650, PRL1
* Rattus norvegicus (rat): Plrg1
* Danio rerio (zebrafish): plrg1
* Schizosaccharomyces pombe (fission yeast): prp5
* Oryza sativa japonica (Japanese rice): 4332781

[References]
* Legerski RJ. The Pso4 complex splices into the DNA damage response. Cell Cycle 8:3448-9 (2009) doi:10.4161/cc.8.21.9760
* Ajuh P et al. A direct interaction between the carboxyl-terminal region of CDC5L and the WD40 domain of PLRG1 is essential for pre-mRNA splicing. J Biol Chem 276:42370-81 (2001) doi:10.1074/jbc.M105453200
